Protein lipoylation via endogenous pathway in Branchiostoma floridae (Florida lancelet) (Amphioxus)

Class: Protein modification

Sub-pathway: protein N(6)-(lipoyl)lysine from octanoyl-[acyl-carrier-protein]
Step 2 of 2: Lipoyl synthase, mitochondrial, gene BRAFLDRAFT_125969, UniProt C3Y3G4, EC 2.8.1.8
  [[Fe-S] cluster scaffold protein carrying a second [4Fe-4S](2+) cluster] + N(6)-octanoyl-L-lysyl-[protein] + 2 oxidized [2Fe-2S]-[ferredoxin] + 2 S-adenosyl-L-methionine + 4 H(+) = [[Fe-S] cluster scaffold protein] + N(6)-[(R)-dihydrolipoyl]-L-lysyl-[protein] + 4 Fe(3+) + 2 hydrogen sulfide + 2 5'-deoxyadenosine + 2 L-methionine + 2 reduced [2Fe-2S]-[ferredoxin] [RHEA:16585]
  Cofactors: [4Fe-4S] cluster
  Location: Mitochondrion
  Evidence for the pathway: by sequence model
